Candidate Homo sapiens genes, from OCR of the figure and alias matching: PGLS, MTMR11, LUC7L3, FBP1, FOLR1, FOLR2, FUBP1, RAB14, IRF6, INPP5K, PAEP, PREP, PTPN22, UBR5, MAL, MRTFA, TIRAP, GSTZ1

Caption: Global regulation of the central carbon metabolic pathway by the transcription factor Cra.
Paper: De novo design of the global transcriptional factor Cra‐regulated promoters enables highly sensitive glycolysis flux biosensor for dynamic metabolic control. Yuan Zhu, et al. Microb Biotechnol. 2023 Mar;16(3):605-617. PMC9948231, F1
Pathway figure: De novo design of the global transcriptional factor Cra‐regulated promoters enables highly sensitive glycolysis flux biosensor for dynamic metabolic control
